UQCC5: pathway-derived functional interactions
Reactome functional interaction network. Organism: Homo sapiens.

- UQCC5 is functionally linked, without direction, to [same complex, shared input] UQCC3.
- UQCC5 is functionally linked, without direction, to [same complex] MT-CYB, UQCC1, UQCC2, UQCC6.
- UQCC5 is functionally linked, without direction, to [shared input] UQCRB, UQCRQ.